Waardenburg syndrome type 2
Homo sapiens, PhosphoSitePlus disease-associated sites

Proteins with other changes (1):
- MITF (melanocyte inducing transcription factor): S298-p mutation of site; PMID 10587587
